Source: MetaCyc pathway diagram

Processes:
1. chorismate <=> isochorismate
   catalysed by: MenF (needs or is activated by Mg2+) (inhibited by 2-mercaptoethanol, N-ethylmaleimide, L-dithiothreitol); salicylate synthase; MenF; PchA; isochorismate synthase [chloroplast]; DhbC; VibC; isochorismate synthase; EntC
2. 2-oxoglutarate + isochorismate + H+ => CO2 + 2-succinyl-5-enolpyruvoyl-6-hydroxy-3-cyclohexene-1-carboxylate
   catalysed by: MenD (needs or is activated by thiamine diphosphate, Mn2+, Mg2+) (inhibited by tetrahydrothiamine diphosphate); MenD; AT1G68890 [chloroplast]; 2-succinyl-5-enolpyruvyl-6-hydroxy-3-cyclohexene-1-carboxylate synthase
3. 2-succinyl-5-enolpyruvoyl-6-hydroxy-3-cyclohexene-1-carboxylate => pyruvate + (1R,6R)-6-hydroxy-2-succinylcyclohexa-2,4-diene-1-carboxylate
   catalysed by: AT1G68890 [chloroplast]; MenH
4. (1R,6R)-6-hydroxy-2-succinylcyclohexa-2,4-diene-1-carboxylate => 2-succinylbenzoate + H2O
   catalysed by: AT1G68890 [chloroplast]; MenC; O-succinylbenzoate synthase
5. ATP + coenzyme A + 2-succinylbenzoate => AMP + 4-(2'-carboxyphenyl)-4-oxobutyryl-CoA + diphosphate
   catalysed by: MenE; MenE (needs or is activated by Mg2+) (inhibited by diethylpyrocarbonate, Hg2+, Fe2+); O-succinylbenzoate-CoA ligase
6. 4-(2'-carboxyphenyl)-4-oxobutyryl-CoA + H+ => H2O + 1,4-dihydroxy-2-naphthoyl-CoA
   catalysed by: MenB; MenB (needs or is activated by hydrogencarbonate) (inhibited by 1,4-dihydroxy-2-naphthoyl-CoA, nitrate)
7. 1,4-dihydroxy-2-naphthoyl-CoA + H2O => 2-carboxy-1,4-naphthoquinol + coenzyme A + H+
   catalysed by: MenI; AT1G68890 [chloroplast]; DHNA-CoA thioesterase [peroxisome]; 1,4-dihydroxy-2-naphthoyl-CoA hydrolase
8. (2E,6E)-farnesyl diphosphate + 4 IPP => all-trans-heptaprenyl diphosphate + 4 diphosphate
   catalysed by: heptaprenyl diphosphate synthase (HepT, HepS) (needs or is activated by Mg2+)
9. 2-carboxy-1,4-naphthoquinol + H+ + all-trans-heptaprenyl diphosphate => CO2 + demethylmenaquinol-7 + diphosphate
   catalysed by: MenA
10. SAM + demethylmenaquinol-7 => H+ + menaquinol-7 + SAH
   catalysed by: MenH

The pathway described above is: superpathway of menaquinol-7 biosynthesis

Identifier: PWY-5840
